TRNA modification in Oryza sativa subsp. japonica (Rice)

Class: tRNA modification

Member: tRNA (mnm(5)s(2)U34)-methyltransferase, chloroplastic, gene Os05g0511700, UniProt Q0DGU2, EC 2.1.1.61
  5-aminomethyl-2-thiouridine(34) in tRNA + S-adenosyl-L-methionine => 5-methylaminomethyl-2-thiouridine(34) in tRNA + S-adenosyl-L-homocysteine + H(+) [RHEA:19569] PMID:36762482
  Location: Plastid, chloroplast
  Function: Involved in the biosynthesis of 5-methylaminomethyl-2-thiouridine (mnm(5)s(2)U) at the wobble position (U34) in tRNA (PubMed:36762482). Catalyzes the transfer of a methyl group from S-adenosyl-L-methionine to nm(5)s(2)U34 to form mnm(5)s(2)U34 (PubMed:36762482).
  Evidence for the pathway: experimental (PMID:36762482)
